Ang
Organism: Mus musculus
Protein name: Angiogenin

Receptors in cell-cell communication lists:
Egfr (Epidermal growth factor receptor): listed by CellTalkDB, ConnectomeDB2025, LIANA mouse consensus; inferred from the human pair; PMID 30449278, 29606349
Plxnb2 (Plexin-B2): listed by ConnectomeDB2025, LIANA mouse consensus; PMID 29100074